Disease: Megalencephaly-polydactyly syndrome
KEGG disease H02825
Category: Congenital malformation

Megalencephaly-polydactyly syndrome (MPAPA) is a novel syndrome with multiple congenital anomalies, including megalencephaly, ventriculomegaly, postaxial polydactyly, distinctive facial features, and neuroblastoma during infancy. It has been reported that gain-of-function mutations in MYCN cause this syndrome. MYCN is a member of the MYC proto-oncogene family, and regulates cell growth and proliferation. Somatic mutations of MYCN are identified in various tumors, and germline loss-of-function variants are responsible for Feingold syndrome, characterized by microcephaly.

[Genes]
  MYCN (MYCN proto-oncogene, bHLH transcription factor)

[Classification]
  Human diseases in ICD-11 classification > 20 Developmental anomalies > Multiple developmental anomalies or syndromes > LD20  Syndromes with central nervous system anomalies as a major feature

[Cross-references]
  ICD-11: LD20.Y
  OMIM: 620748

[References]
  Kato K et al. MYCN de novo gain-of-function mutation in a patient with a novel megalencephaly syndrome. J Med Genet 56:388-395 (2019) doi:10.1136/jmedgenet-2018-105487
  Nishio Y et al. Gain-of-function MYCN causes a megalencephaly-polydactyly syndrome manifesting mirror phenotypes of Feingold syndrome. HGG Adv 4:100238 (2023) doi:10.1016/j.xhgg.2023.100238
